Enzyme: polyporopepsin
EC 3.4.23.29
Class: Hydrolases > Acting on peptide bonds (peptidases) > Aspartic endopeptidases
Also called: Polyporus aspartic proteinase; Irpex lacteus aspartic proteinase; Irpex lacteus carboxyl proteinase B

Reaction
  Milk clotting activity, broad specificity, but fails to cleave Leu15-Tyr or Tyr16-Leu of insulin B chain

Comment
  From the basidiomycete Polyporus tulipiferae (formerly Irpex lacteus). In peptidase family A1 (pepsin A family)

Orthologs
  polyporopepsin (K28941)

History
  EC 3.4.23.29 created 1992

References
  Kobayashi H et al. Substrate specificity of a carboxyl proteinase from Irpex lacteus. Agric Biol Chem 47:1921-1923 (1983)
  Kobayashi H et al. Cloning and sequence analysis of cDNA for Irpex lacteus aspartic proteinase. Agric Biol Chem 53:1927-1933 (1989)
